# YrdX2 regulon

Organism: Sinorhizobium meliloti 1021
Source: RegPrecise 3
Regulator type: Transcription factor
Size: 1 genes in 1 operons
Method: comparative genomics reconstruction; positions are relative to the first gene's start codon

Regulated operons:
Operon COG5349
  Site: ATGCATACAAT-(8)-CTTGTATGGTT at -62 (score 9.7)
  COG5349 (SMc01488): conserved hypothetical protein in cyt c oxidase gene clusters

Regulator family: GntR/MocR
Regulator locus tag: SMc01406
Regulog: YrdX2 - Rhizobiales
